ADH1 (SGD:S000005446)
GO-CAM causal activity model. Organism: Saccharomyces cerevisiae S288C.

Annotated activities:
- ADH1 has alcohol dehydrogenase (NAD+) activity [PMID 6985717]
- ADH1 has melatonin binding [PMID 31708896]
- ADH1 has methylglyoxal reductase (NADH) activity [PMID 12722185]
- ADH1 acts in L-leucine catabolic process [PMID 12499363]
- ADH1 acts in pyruvate fermentation to ethanol [PMID 15082781]
- ADH1 has zinc ion binding [PMID 30358795]
Other statements:
- ADH1 (located in cytoplasm) [PMID 2937632]
- ADH1 (located in plasma membrane) [PMID 16622836]